An enzyme

Reaction
- an acylcholine + H2O = choline + a carboxylate

Reactions in KEGG
- Acetylcholine + H2O <=> Choline + Acetate (R01026)
- Acylcholine + H2O <=> Choline + Carboxylate (R01029)

Substrates
- acylcholine; H2O

Products
- choline; carboxylate

This enzyme is cholinesterase.
EC 3.1.1.8
Class: Hydrolases > Acting on ester bonds > Carboxylic-ester hydrolases
Systematic name: acylcholine acylhydrolase
Also called: pseudocholinesterase; butyrylcholine esterase; non-specific cholinesterase; choline esterase II (unspecific); benzoylcholinesterase; choline esterase; butyrylcholinesterase; propionylcholinesterase; BtChoEase

Comment
- Acts on a variety of choline esters and a few other compounds.

Orthologs
- cholinesterase (BCHE, K01050): human BCHE

History
- EC 3.1.1.8 created 1961

References
- Augustinsson K-B. Cholinesterases. A study in comparative enzymology. Acta Physiol Scand 15, Suppl. 2 (1948)
- AUGUSTINSSON KB and OLSSON B. Esterases in the milk and blood plasma of swine. I. Substrate specificity and electrophoresis studies. Biochem J 71:477-84 (1959) PMID:13638253
- KOELLE GB. Cholinesterases of the tissues and sera of rabbits. Biochem J 53:217-26 (1953) PMID:13032058
- NACHMANSOHN D and WILSON IB. The enzymic hydrolysis and synthesis of acetylcholine. Adv Enzymol Relat Subj Biochem 12:259-339 (1951) PMID:14885021
- Sawyer CH. HYDROLYSIS OF CHOLINE ESTERS BY LIVER. Science 101:385-6 (1945) PMID:17780326
- Strelitz F. Studies on cholinesterase: 4. Purification of pseudo-cholinesterase from horse serum. Biochem J 38:86-8 (1944) PMID:16747753
